Pathway: adenosylcobalamin biosynthesis
Organism: Thermus thermophilus (strain ATCC BAA-163 / DSM 7039 / HB27)

Class: Cofactor biosynthesis

Sub-pathway: cob(II)yrinate a,c-diamide from sirohydrochlorin (anaerobic route)
Step 6 of 10: Cobalt-precorrin-5B C(1)-methyltransferase, gene cbiD (TT_P0008), UniProt P61989, EC 2.1.1.195
  Co-precorrin-5B + S-adenosyl-L-methionine = Co-precorrin-6A + S-adenosyl-L-homocysteine [RHEA:26285]
  Function: Catalyzes the methylation of C-1 in cobalt-precorrin-5B to form cobalt-precorrin-6A.
  Evidence for the pathway: by sequence model
